Organism: Pseudomonas fluorescens (strain Pf0-1)

Sub-pathway: D-ribose 5-phosphate from D-ribulose 5-phosphate (non-oxidative stage)
Step 1 of 1: Ribose-5-phosphate isomerase A, gene rpiA (Pfl01_5382), UniProt Q3K535, EC 5.3.1.6
  aldehydo-D-ribose 5-phosphate = D-ribulose 5-phosphate [RHEA:14657]
  Evidence for the pathway: by sequence model

Sub-pathway: D-glyceraldehyde 3-phosphate and beta-D-fructose 6-phosphate from D-ribose 5-phosphate and D-xylulose 5-phosphate (non-oxidative stage)
Step 2 of 3: Transaldolase, gene tal (Pfl01_3847), UniProt Q3K9H0, EC 2.2.1.2
  D-sedoheptulose 7-phosphate + D-glyceraldehyde 3-phosphate = D-erythrose 4-phosphate + beta-D-fructose 6-phosphate [RHEA:17053]
  Location: Cytoplasm
  Evidence for the pathway: by sequence model

Pathway: pentose phosphate pathway (carbohydrate degradation) in Pseudomonas fluorescens (strain Pf0-1).
